Pathway: hyaluronan biosynthesis
Organism: Mus musculus (Mouse)

Class: Glycan biosynthesis

Member: Hyaluronan synthase 1, gene Has1, UniProt Q61647, EC 2.4.1.212
  [hyaluronan](n) + UDP-N-acetyl-alpha-D-glucosamine = N-acetyl-beta-D-glucosaminyl-(1->4)-[hyaluronan](n) + UDP + H(+) [RHEA:20465] PMID:10455188
  N-acetyl-beta-D-glucosaminyl-(1->4)-[hyaluronan](n) + UDP-alpha-D-glucuronate = [hyaluronan](n+1) + UDP + H(+) [RHEA:12528] PMID:10455188
  Cofactors: Mg(2+)
  Location: Membrane; Multi-pass membrane protein
  Function: Catalyzes the addition of GlcNAc or GlcUA monosaccharides to the nascent hyaluronan polymer. Therefore, it is essential for the synthesis of hyaluronan, a major component of most extracellular matrices that has a structural role in tissue architecture and regulates cell adhesion, migration and differentiation. This is one of the isozymes catalyzing that reaction. Also able to catalyze the synthesis of chito-oligosaccharide depending on the substrate.
  Evidence for the pathway: experimental (PMID:10455188)
Member: Hyaluronan synthase 2, gene Has2, UniProt P70312, EC 2.4.1.212
  [hyaluronan](n) + UDP-N-acetyl-alpha-D-glucosamine => N-acetyl-beta-D-glucosaminyl-(1->4)-[hyaluronan](n) + UDP + H(+) [RHEA:20465] PMID:10455188
  N-acetyl-beta-D-glucosaminyl-(1->4)-[hyaluronan](n) + UDP-alpha-D-glucuronate => [hyaluronan](n+1) + UDP + H(+) [RHEA:12528] PMID:10455188
  Cofactors: Mg(2+)
  Location: Cell membrane; Multi-pass membrane protein. Endoplasmic reticulum membrane; Multi-pass membrane protein. Vesicle. Golgi apparatus membrane; Multi-pass membrane protein. Lysosome
  Evidence for the pathway: experimental (PMID:10455188)
Member: Hyaluronan synthase 3, gene Has3, UniProt O08650, EC 2.4.1.212
  [hyaluronan](n) + UDP-N-acetyl-alpha-D-glucosamine => N-acetyl-beta-D-glucosaminyl-(1->4)-[hyaluronan](n) + UDP + H(+) [RHEA:20465] PMID:10455188, PMID:16014622
  N-acetyl-beta-D-glucosaminyl-(1->4)-[hyaluronan](n) + UDP-alpha-D-glucuronate => [hyaluronan](n+1) + UDP + H(+) [RHEA:12528] PMID:10455188, PMID:16014622
  Cofactors: Mg(2+)
  Location: Cell membrane; Multi-pass membrane protein. Golgi apparatus membrane; Multi-pass membrane protein. Golgi apparatus, trans-Golgi network membrane; Multi-pass membrane protein. Cytoplasmic vesicle
  Function: Catalyzes the addition of GlcNAc or GlcUA monosaccharides to the nascent hyaluronan polymer. Therefore, it is essential to hyaluronan synthesis a major component of most extracellular matrices that has a structural role in tissues architectures and regulates cell adhesion, migration and differentiation. This is one of three isoenzymes responsible for cellular hyaluronan synthesis.
  Evidence for the pathway: experimental (PMID:10455188, PMID:16014622)
